XylR regulon
Bacteroides uniformis ATCC 8492, RegPrecise 3

Biological process: Xylose utilization
Effector: Xylose
Regulator family: NrtR
Regulator locus tag: BACUNI_00695
Regulog: XylR - Bacteroidaceae
Regulator type: Transcription factor
Regulation mode: repressor
Size: 4 genes in 1 operons
Method: comparative genomics reconstruction; positions are relative to the first gene's start codon

Regulated operons:
Operon xylR-xylB-xylA-xylE
  Sites: CTTATTGTACTTCCTACAATTAG at -209 (score 5.7); CATATTGTATTCCATACGATAAC at -161 (score 5.9); GATATTGTATAAAGTAAGATATG at -128 (score 5.7)
  xylR (BACUNI_00695): Predicted regulator of xylose utilization, NrtR family
  xylB (BACUNI_00694): Xylulose kinase (EC 2.7.1.17)
  xylA (BACUNI_00693): Xylose isomerase (EC 5.3.1.5)
  xylE (BACUNI_00692): D-xylose proton-symporter XylE
